MNXR160348: Delta 5 desaturase (18:1(9Z)/20:5(5z,8Z,11Z,14Z,17Z))(PC sn-2)

Reaction: Phosphatidylcholine(18:1(9Z)/20:4(8Z,11Z,14Z,17Z)) (MNXM1093770) + 2 NADH (MNXM10) + 2 Ferricytochrome b5 (MNXM726596) + O2 (MNXM735438) = Phosphatidylcholine(18:1(9Z)/20:5(5Z,8Z,11Z,14Z,17Z)) (MNXM1093773) + 2 Ferrocytochrome b5 (MNXM726614) + 2 NAD(+) (MNXM8) + 2 H2O (WATER)
Not balanced or not checked.
Compounds:
- Phosphatidylcholine(18:1(9Z)/20:4(8Z,11Z,14Z,17Z)) (MNXM1093770; biggM:pc1819Z203n3)
- NADH (MNXM10; chebi:57945), C21H27N7O14P2, charge -2, SMILES NC(=O)C1=CN([C@@H]2O[C@H](COP(=O)([O-])OP(=O)([O-])OC[C@H]3O[C@@H](N4C=NC5=C4N=CN=C5N)[C@H](O)[C@@H]3O)[C@@H](O)[C@H]2O)C=CC1
- Ferricytochrome b5 (MNXM726596; biggM:ficytb5)
- O2 (MNXM735438; chebi:15379), O2, charge 0, SMILES O=O
- Phosphatidylcholine(18:1(9Z)/20:5(5Z,8Z,11Z,14Z,17Z)) (MNXM1093773; biggM:pc1819Z205n3)
- Ferrocytochrome b5 (MNXM726614; biggM:focytb5)
- NAD(+) (MNXM8; chebi:57540), C21H26N7O14P2, charge -1, SMILES NC(=O)C1=CC=C[N+]([C@@H]2O[C@H](COP(=O)([O-])OP(=O)([O-])OC[C@H]3O[C@@H](N4C=NC5=C4N=CN=C5N)[C@H](O)[C@@H]3O)[C@@H](O)[C@H]2O)=C1
- H2O (WATER; mnx:WATER), H2O, charge 0, SMILES [H]O[H]

The same reaction in each source database:
- BiGG PCD5DS_OLE_EPA_sn2_c (Delta 5 desaturase (18:1(9Z)/20:5(5z,8Z,11Z,14Z,17Z))(PC sn-2)): 2 H2O H2O + 2 Nicotinamide adenine dinucleotide + 2 Ferrocytochrome b5 + Phosphatidylcholine(18:1(9Z)/20:5(5Z,8Z,11Z,14Z,17Z)) = 2 Nicotinamide adenine dinucleotide - reduced + O2 O2 + 2 Ferricytochrome b5 + Phosphatidylcholine(18:1(9Z)/20:4(8Z,11Z,14Z,17Z))
